Reaction: 1,2-Diacyl-sn-glycerol(18:2(9Z,12Z)/20:5(5Z,8Z,11Z,14Z,17Z)) (MNXM1091559) + Phosphatidylethanolamine(20:5(5Z,8Z,11Z,14Z,17Z)/18:2(9Z,12Z)) (MNXM1093904) = 1-20:5(5Z,8Z,11Z,14Z,17Z)-2-lysophosphatidylethanolamine (MNXM1091657) + Triacylglycerol (18:2(9Z,12Z)/20:5(5Z,8Z,11Z,14Z,17Z)/18:2(9Z,12Z)) (MNXM1094223)
Not balanced or not checked.
Compounds:
- 1,2-Diacyl-sn-glycerol(18:2(9Z,12Z)/20:5(5Z,8Z,11Z,14Z,17Z)) (MNXM1091559; biggM:12dgr182n6205n3)
- Phosphatidylethanolamine(20:5(5Z,8Z,11Z,14Z,17Z)/18:2(9Z,12Z)) (MNXM1093904; biggM:pe205n3182n6)
- 1-20:5(5Z,8Z,11Z,14Z,17Z)-2-lysophosphatidylethanolamine (MNXM1091657; biggM:1agpe205)
- Triacylglycerol (18:2(9Z,12Z)/20:5(5Z,8Z,11Z,14Z,17Z)/18:2(9Z,12Z)) (MNXM1094223; biggM:tag182n6205n3182n6)

The same reaction in each source database:
- BiGG: 1-20:5(5Z,8Z,11Z,14Z,17Z)-2-lysophosphatidylethanolamine + Triacylglycerol (18:2(9Z,12Z)/20:5(5Z,8Z,11Z,14Z,17Z)/18:2(9Z,12Z)) = 1,2-Diacyl-sn-glycerol(18:2(9Z,12Z)/20:5(5Z,8Z,11Z,14Z,17Z)) + Phosphatidylethanolamine(20:5(5Z,8Z,11Z,14Z,17Z)/18:2(9Z,12Z))

Names: Phospholipid: diacylglycerol acyltransferase (18:2(9Z,12Z)/20:5(5Z,8Z,11Z,14Z,17Z)/18:2(9Z,12Z))

Source identifiers: BiGG PLDAGAT_LNA_EPA_LNA_PE_15_c
MetaNetX MNXR161561
